# NtrC regulon

Organism: Sulfitobacter sp. EE-36
Source: RegPrecise 3
Regulator type: Transcription factor
Regulation mode: activator (repressor)
Size: 24 genes in 7 operons
Method: comparative genomics reconstruction; positions are relative to the first gene's start codon

Regulated operons:
- urtA-urtB-urtB-urtD-urtE. Site: TGCCAAAAAATGAGGCG at -252 (score 3.9). Genes: urtA (EE36_10385): Urea ABC transporter, substrate-binding component; urtB (EE36_10390): Urea ABC transporter, permease component 1; urtB (EE36_10395): Urea ABC transporter, permease component 2; urtD (EE36_10400): Urea ABC transporter, ATP-binding component 1; urtE (EE36_10405): Urea ABC transporter, ATP-binding component 1.
- gdhA. Site: TGATTAAAATTTGTGCG at -130 (score 4.6). Genes: gdhA (EE36_02983): NADP-specific glutamate dehydrogenase (EC 1.4.1.4).
- glnB-glnA. Site: TGCACAGATTTTAATCG at -158 (score 3.9). Genes: glnB (EE36_12708): Nitrogen regulatory protein P-II; glnA (EE36_12698): Glutamine synthetase type I (EC 6.3.1.2).
- nifR3-ntrB-ntrC-ntrY-ntrX. Sites: TGCCTAAATTTTAGGCA at -111 (score 5.3); TGCACAAGGATTAAGCG at -18 (score 4.5). Genes: nifR3 (EE36_14997): Predicted oxidoreductase, FAD binding; ntrB (EE36_15002): Nitrogen regulation protein NR(II) (EC 2.7.3.-); ntrC (EE36_15007): Nitrogen regulation protein NR(I), Fis family; ntrY (EE36_15012): Nitrogen regulation protein NtrY, sensor kinase (EC 2.7.3.-); ntrX (EE36_15017): Nitrogen assimilation transcriptional regulator NtrX, Fis family.
- ureD-ureA-ureB-ureC-ureE-ureF-ureG. Site: TGCTCAAATATTAGGCA at -93 (score 5.2). Genes: ureD (EE36_08503): Urease accessory protein, UreD; ureA (EE36_08498): Urease, gamma subunit (EC 3.5.1.5); ureB (EE36_08488): Urease, beta subunit (EC 3.5.1.5); ureC (EE36_08483): Urease, alpha subunit (EC 3.5.1.5); ureE (EE36_08478): Urease accessory protein, UreE; ureF (EE36_08473): Urease accessory protein, UreF; ureG (EE36_08468): Urease accessory protein, UreG.
- nasT-nrtA2. Site: TGCTCACTGTTTGGGCT at -90 (score 3.9). Genes: nasT (EE36_07968): Nitrogen assimilation attenuator protein NasT; nrtA2 (EE36_07973): Nitrate ABC transporter, substrate-binding component.
- glnK-amtB. Sites: CGCCCAATAATTGGGCA at -164 (score 5.1); CGCCCAATAATCAGGCA at -135 (score 4.8). Genes: glnK (EE36_08228): Nitrogen regulatory protein P-II; amtB (EE36_08223): Ammonium transporter.

Biological process: Nitrogen assimilation
Effector: Phosphorylated NtrB, signal histidine kinase
Regulator family: Fis
Regulator locus tag: EE36_15007
Regulog: NtrC - Rhodobacterales
